Pathway figure: SACPATH metabolic flux that gives rise to proline and pipecolate
Paper: Lysine Catabolism Through the Saccharopine Pathway: Enzymes and Intermediates Involved in Plant Responses to Abiotic and Biotic Stress. Paulo Arruda, et al. Front Plant Sci. 2020;11:587. PMC7253579, F2

Caption: The SACPATH metabolic flux that gives rise to proline and pipecolate. As depicted in , the hydrolysis of saccharopine gives rise to glutamate and α-aminoadipate semialdehyde. Glutamate can be converted into proline by the action of P5CS and P5CR. P5CS converts glutamate into Δ1-pyrroline 5-carboxylate that is than transformed into proline by P5CR. The α-aminoadipate semialdehyde spontaneously cyclizes to Δ1-piperidine 6-carboxylate, which can serve as a substrate for P5CR to produce pipecolate.
